D-Erythrose4-phosphate (cpd00236) in ModelSEED biochemistry

formula C4H7O7P, charge -2, mass 199.0; SMILES O=C[C@H](O)[C@H](O)COP(=O)([O-])[O-]; InChIKey NGHMDNPXVRFFGS-IUYQGCFVSA-L

Synonyms: (2R,3R)-2,3-dihydroxy-4-oxobutyl phosphate; 4-O-phosphonato-D-erythrose; D-Erythrose 4-phosphate; D-erythrose 4-phosphate; D-erythrose-4-P; erythrose-4-P; erythrose-4-phosphate; erythrose-4P

KEGG C00279; MetaCyc ERYTHROSE-4P; ChEBI 16897; BiGG e4p

Formed in:
- Phosphate + D-fructose-6-phosphate => H2O + Acetylphosphate + D-Erythrose4-phosphate (rxn00548, EC 4.1.2.22)
- D-fructose-6-phosphate + Glyceraldehyde3-phosphate <=> D-Xylulose5-phosphate + D-Erythrose4-phosphate (rxn00785, EC 2.2.1.1)
- Glyceraldehyde3-phosphate + Sedoheptulose7-phosphate <=> D-fructose-6-phosphate + D-Erythrose4-phosphate (rxn01333, EC 2.2.1.2)
- Sedoheptulose 1,7-bisphosphate <=> Glycerone-phosphate + D-Erythrose4-phosphate (rxn01334, EC 4.1.2.-, 4.1.2.13)
- D-Erythrose4-phosphate [inside] <=> D-Erythrose4-phosphate [outside] (rxn09765)
- Phosphate + beta-D-Fructose 6-phosphate => H2O + Acetylphosphate + D-Erythrose4-phosphate (rxn15060, EC 4.1.2.22)
- Glyceraldehyde3-phosphate + beta-D-Fructose 6-phosphate <=> D-Xylulose5-phosphate + D-Erythrose4-phosphate (rxn15271, EC 2.2.1.1)
- O2 + FMNH2 => H2O + D-Erythrose4-phosphate + Dimethylbenzimidazole (rxn15951, EC 1.13.11.79, 1.14.99.40)
- NADH + O2 + H+ + FMNH2 <=> NAD + D-Erythrose4-phosphate + Dimethylbenzimidazole + UNKNOWN (rxn25134, EC 1.14.99.40)
- 3-Dehydroshikimate => D-Erythrose4-phosphate (rxn28417)
- Glyceraldehyde3-phosphate + Sedoheptulose7-phosphate <=> D-Erythrose4-phosphate + beta-D-Fructose 6-phosphate (rxn29919, EC 2.2.1.2)
- O2 + FMNH2 => H+ + D-Erythrose4-phosphate + Dimethylbenzimidazole + dialurate (rxn41287, EC 1.13.11.79)
- ribose-5-phosphate + Sedoheptulose7-phosphate <=> D-Erythrose4-phosphate + D-glycero-D-altro-octulose 8-phosphate (rxn44642)
- D-Erythrulose 4-phosphate <=> D-Erythrose4-phosphate (rxn45643, EC 5.3.1.34)
- Phosphate + CPD-15709 => H2O + Acetylphosphate + D-Erythrose4-phosphate (rxn48739)
- O2 + FMNH2 => H+ + D-Erythrose4-phosphate + Dimethylbenzimidazole + 5,6-dihydroxyuracil (rxn49788)
- NADP + D-Erythritol 4-phosphate <=> NADPH + H+ + D-Erythrose4-phosphate (rxn58832)
Consumed in:
- H2O + NAD + D-Erythrose4-phosphate => NADH + 2 H+ + 4-Phosphoerythronate (rxn01331, EC 1.2.1.72)
- H2O + Phosphoenolpyruvate + D-Erythrose4-phosphate => Phosphate + DAHP (rxn01332, EC 2.5.1.54, 4.1.2.15)
- D-Erythrose4-phosphate => Phosphoenolpyruvate (rxn28416)
- D-fructose-6-phosphate + D-Erythrose4-phosphate => Sedoheptulose7-phosphate + sn-glycero-3-Phospho-1-inositol (rxn30198)
- D-Erythrose4-phosphate + L-Xylulose 5-phosphate <=> Glyceraldehyde3-phosphate + beta-D-Fructose 6-phosphate (rxn30577, EC 2.2.1.1)
- Glycerone-phosphate + D-Erythrose4-phosphate <=> Cytosolic Sedoheptulose 1,7 Bisphosphate (rxn33866, EC 4.1.2.13)
- H2O + Phosphoenolpyruvate + D-Erythrose4-phosphate <=> 2-Dehydro-2-deoxyphosphoheptanoate (rxn33960, EC 4.1.2.15)
- D-Erythrose4-phosphate + L-lysyl-[protein] <=> H2O + N(6)-(4-O-phospho-D-erythrulosyl)-L-lysyl-[protein] (rxn48795)
- H2O + D-Erythrose4-phosphate => Phosphate + D-Erythrose (rxn56077)
- D-Erythrose4-phosphate + 6-deoxy-6-sulfo-D-fructose <=> Sedoheptulose7-phosphate + (2S)-2-hydroxy-3-oxopropane 1-sulfonate (rxn56199)
- D-Erythrose4-phosphate <=> D-Threose 4-phosphate (rxn59533)